Organism: Enterobacter sp. (strain 638)

Member: 4-hydroxybenzoate octaprenyltransferase, gene ubiA (Ent638_0244), UniProt A4W5F3, EC 2.5.1.39
  all-trans-octaprenyl diphosphate + 4-hydroxybenzoate = 4-hydroxy-3-(all-trans-octaprenyl)benzoate + diphosphate [RHEA:27782]
  Cofactors: Mg(2+)
  Location: Cell inner membrane; Multi-pass membrane protein
  Function: Catalyzes the prenylation of para-hydroxybenzoate (PHB) with an all-trans polyprenyl group. Mediates the second step in the final reaction sequence of ubiquinone-8 (UQ-8) biosynthesis, which is the condensation of the polyisoprenoid side chain with PHB, generating the first membrane-bound Q intermediate 3-octaprenyl-4-hydroxybenzoate.
  Evidence for the pathway: by sequence model
Member: Chorismate pyruvate-lyase, gene ubiC (Ent638_0243), UniProt A4W5F2, EC 4.1.3.40
  chorismate = 4-hydroxybenzoate + pyruvate [RHEA:16505]
  Location: Cytoplasm
  Evidence for the pathway: by sequence model
Member: 3-octaprenyl-4-hydroxybenzoate carboxy-lyase, gene ubiD (Ent638_3952), UniProt A4WFX7, EC 4.1.1.98
  a 4-hydroxy-3-(all-trans-polyprenyl)benzoate + H(+) = a 2-(all-trans-polyprenyl)phenol + CO2 [RHEA:41680]
  Cofactors: prenylated FMN, Mn(2+)
  Location: Cell membrane; Peripheral membrane protein
  Evidence for the pathway: by sequence model
Member: Ubiquinone/menaquinone biosynthesis C-methyltransferase UbiE, gene ubiE (Ent638_3960), UniProt A4WFY5, EC 2.1.1.163, 2.1.1.201
  a 2-demethylmenaquinol + S-adenosyl-L-methionine = a menaquinol + S-adenosyl-L-homocysteine + H(+) [RHEA:42640]
  a 2-methoxy-6-(all-trans-polyprenyl)benzene-1,4-diol + S-adenosyl-L-methionine = a 5-methoxy-2-methyl-3-(all-trans-polyprenyl)benzene-1,4-diol + S-adenosyl-L-homocysteine + H(+) [RHEA:28286]
  Evidence for the pathway: by sequence model
Member: Ubiquinone biosynthesis O-methyltransferase, gene ubiG (Ent638_2800), UniProt A4WCN5, EC 2.1.1.222, 2.1.1.64
  a 3-demethylubiquinol + S-adenosyl-L-methionine = a ubiquinol + S-adenosyl-L-homocysteine + H(+) [RHEA:44380]
  a 3-(all-trans-polyprenyl)benzene-1,2-diol + S-adenosyl-L-methionine = a 2-methoxy-6-(all-trans-polyprenyl)phenol + S-adenosyl-L-homocysteine + H(+) [RHEA:31411]
  Evidence for the pathway: by sequence model
Regulator: Probable protein kinase UbiB, gene ubiB (Ent638_3958), UniProt A4WFY3, EC 2.7.-.-
  Location: Cell inner membrane; Multi-pass membrane protein
  Function: Is probably a protein kinase regulator of UbiI activity which is involved in aerobic coenzyme Q (ubiquinone) biosynthesis.

Pathway: ubiquinone biosynthesis (cofactor biosynthesis) in Enterobacter sp. (strain 638).
